Organism: Legionella pneumophila subsp. pneumophila (strain Philadelphia 1 / ATCC 33152 / DSM 7513)

Sub-pathway: D-ribose 5-phosphate from D-ribulose 5-phosphate (non-oxidative stage)
Step 1 of 1: Ribose-5-phosphate isomerase A, gene rpiA (lpg0094), UniProt Q5ZZB7, EC 5.3.1.6
  aldehydo-D-ribose 5-phosphate = D-ribulose 5-phosphate [RHEA:14657]
  Evidence for the pathway: by sequence model

Pathway: pentose phosphate pathway (carbohydrate degradation) in Legionella pneumophila subsp. pneumophila (strain Philadelphia 1 / ATCC 33152 / DSM 7513).
